Carbon catabolite regulation of secondary metabolite formation, an old but not well‐established regulatory system
Carbon catabolite regulation of secondary metabolite formation, an old but not well‐established regulatory system. Beatriz Ruiz‐Villafán, et al. Microb Biotechnol. 2022 Apr;15(4):1058-1072. PMC8966007, F1

Involvement of the PTS, DasR and AtrA in the Streptomyces CCR. GlcNAc transport occurs via PTS which also phosphorylates it. When GlcNAc is at a high concentration, Nag A deacetylates GlcNAc‐6P obtaining GlcN‐6P, which negatively modulates DasR activity. Nag B converts GlcN‐6P into Fru‐6P, which can flow in the glycolysis pathway. At high glucose concentration DasR negatively affects NagA and NagB activities. DasR also represses the genes of morphological differentiation and secondary metabolites production (streptomycin, actinorhodin [ACT], undecylprodigiosin [RED], calcium‐dependent antibiotic [CDA] and coelimycin [CPK]). On the contrary, AtrA acts as an antagonist of DasR since it activates ACT, streptomycin production and GlcNAc transport.
